PIP4K2C (Homo sapiens): relations recorded in HumanCyc
Pathway Commons derived these pairs by rule from the database's reactions. Any PMIDs belong to those reactions, and may not test the pair.

PIP4K2C catalyses a step that precedes the step catalysed by INPP5E [PMID 10764818]; INPP5F [PMID 11274189].